AMBRA1 (autophagy/beclin-1 regulator 1)
Signalling relations curated in SPIKE. Organism: Homo sapiens.

Member of: Beclin-1 complex (complex); Class III PI3K (complex)
Upstream: DYNLL1 inhibits (-) AMBRA1 by physical interaction. brings complex of AMBRA1/beclin/Vps34 etc to dynein at MT [Di Bartolomeo 2010, PMID 20921139]
Upstream: ULK1 activates (+) AMBRA1 by phosphorylation. phosphorylation disrupts the interaction with dynein [Di Bartolomeo 2010, PMID 20921139]
Downstream: AMBRA1 activates (+) BECN1 by physical interaction [Fimia 2007, PMID 17589504]
Interacts with: MAP1B (IP) [PMID 20562859]; DDB1 (IP) [PMID 20562859]; ATG3 (IP) [PMID 20562859]; USP11 (IP) [PMID 20562859]; DDA1 (IP) [PMID 20562859]; ATG4B (IP) [PMID 20562859]